Pathway: glycerol degradation via glycerol kinase pathway
Organism: Leptospira biflexa serovar Patoc (strain Patoc 1 / ATCC 23582 / Paris)

Class: Polyol metabolism

Sub-pathway: sn-glycerol 3-phosphate from glycerol
Step 1 of 1: Glycerol kinase, gene glpK (LEPBI_I1323), UniProt B0SPA9, EC 2.7.1.30
  glycerol + ATP = sn-glycerol 3-phosphate + ADP + H(+) [RHEA:21644]
  Regulation: Inhibited by fructose 1,6-bisphosphate (FBP).
  Function: Key enzyme in the regulation of glycerol uptake and metabolism. Catalyzes the phosphorylation of glycerol to yield sn-glycerol 3-phosphate.
  Evidence for the pathway: by sequence model
